# tetrahydrodipicolinate N-acetyltransferase
KEGG ortholog K05822
Symbol: dapH, dapD
EC: 2.3.1.89

## Reactions catalysed
  2,3,4,5-Tetrahydrodipicolinate + Acetyl-CoA + H2O <=> N-Acetyl-L-2-amino-6-oxopimelate + CoA (R04364)

## Pathways
  Lysine biosynthesis (map00300)
  Metabolic pathways (map01100)
  Biosynthesis of secondary metabolites (map01110)
  Biosynthesis of amino acids (map01230)

## Modules
  Lysine biosynthesis, acetyl-DAP pathway, aspartate => lysine (M00525)

## Functional classification
  Enzymes > 2. Transferases > 2.3  Acyltransferases > 2.3.1  Transferring groups other than aminoacyl groups > 2.3.1.89  tetrahydrodipicolinate N-acetyltransferase

## Genes in model organisms
  Bacillus subtilis subsp. subtilis 168: dapH

## Cross-references
  COG: COG2171
  GO: 0047200

## References
  Weinberger S and Gilvarg C. Bacterial distribution of the use of succinyl and acetyl blocking groups in diaminopimelic acid biosynthesis. J Bacteriol 101:323-4 (1970) PMID:5411754
  Beaman TW et al. Acyl group specificity at the active site of tetrahydridipicolinate N-succinyltransferase. Protein Sci 11:974-9 (2002) doi:10.1110/ps.4310102
